MetaCyc pathway: nitrogen fixation I (ferredoxin)

1 reaction in ModelSEED biochemistry, ordered through shared intermediates.

1. rxn20289 | nitrogenase | 16 H2O + 16 ATP + N2 + 8 Reduced-ferredoxins <=> 16 ADP + 16 Phosphate + 2 NH3 + 6 H+ + H2 + 8 Oxidized-ferredoxins | EC 1.18.6.1

Classes: Nitrogen fixation; Nitrogen Compound Metabolism; Inorganic Nutrient Metabolism; Degradation/Utilization/Assimilation